Pathway figure: Targeting ubiquitination for cancer therapies
Paper: PMC4976843
